Compound: myo-Inositol
KEGG compound C00137
Also called: D-myo-Inositol; 1D-myo-Inositol; L-myo-Inositol; 1L-myo-Inositol; meso-Inositol; Inositol; Dambose; Cyclohexitol; Meat sugar; Bios I

[Properties]
* Formula: C6H12O6
* Exact mass: 180.0634
* Mol weight: 180.16

[Reactions]
* myo-Inositol + NAD+ <=> 2,4,6/3,5-Pentahydroxycyclohexanone + NADH + H+ (R01183, EC 1.1.1.18)
* myo-Inositol + Oxygen <=> D-Glucuronate + H2O (R01184, EC 1.13.99.1)
* Inositol 1-phosphate + H2O <=> myo-Inositol + Orthophosphate (R01185, EC 3.1.3.25)
* myo-Inositol 4-phosphate + H2O <=> myo-Inositol + Orthophosphate (R01186, EC 3.1.3.25)
* 1D-myo-Inositol 3-phosphate + H2O <=> myo-Inositol + Orthophosphate (R01187, EC 3.1.3.25)
* S-Adenosyl-L-methionine + myo-Inositol <=> S-Adenosyl-L-homocysteine + D-Bornesitol (R01188, EC 2.1.1.40)
* S-Adenosyl-L-methionine + myo-Inositol <=> S-Adenosyl-L-homocysteine + L-Bornesitol (R01189, EC 2.1.1.39)
* S-Adenosyl-L-methionine + myo-Inositol <=> S-Adenosyl-L-homocysteine + 4-O-Methyl-myo-inositol (R01190, EC 2.1.1.129)
* UDP-alpha-D-galactose + myo-Inositol <=> UDP + alpha-D-Galactosyl-(1->3)-1D-myo-inositol (R01192, EC 2.4.1.123)
* sn-Glycero-3-phospho-1-inositol + H2O <=> myo-Inositol + sn-Glycerol 3-phosphate (R01193, EC 3.1.4.44)
* alpha-D-Galactosyl-(1->3)-1D-myo-inositol + H2O <=> myo-Inositol + D-Galactose (R01194, EC 3.2.1.22)
* CDP-diacylglycerol + myo-Inositol <=> CMP + 1-Phosphatidyl-D-myo-inositol (R01802, EC 2.7.8.11)
* alpha-D-Galactosyl-(1->3)-1D-myo-inositol + Sucrose <=> myo-Inositol + Raffinose (R02411, EC 2.4.1.82)
* alpha-D-Galactosyl-(1->3)-1D-myo-inositol + Raffinose <=> myo-Inositol + Stachyose (R03418, EC 2.4.1.67)
* Indole-3-acetyl-beta-1-D-glucoside + myo-Inositol <=> D-Glucose + Indole-3-acetyl-myo-inositol (R04333, EC 2.3.1.72)
* Galactinol + Raffinose <=> Stachyose + myo-Inositol (R06042, EC 2.4.1.67)
* Galactinol + Sucrose <=> myo-Inositol + Raffinose (R06071, EC 2.4.1.82)
* Galactinol + H2O <=> myo-Inositol + D-Galactose (R06093, EC 3.2.1.22)
* UDP-D-galactose + myo-Inositol <=> UDP + Galactinol (R06214, EC 2.4.1.123)
* ATP + myo-Inositol <=> ADP + 1D-myo-Inositol 3-phosphate (R07279, EC 2.7.1.64)
* myo-Inositol phosphate + H2O <=> myo-Inositol + Orthophosphate (R07343, EC 3.1.3.25)

[Pathways]
* Galactose metabolism (map00052)
* Ascorbate and aldarate metabolism (map00053)
* Streptomycin biosynthesis (map00521)
* Inositol phosphate metabolism (map00562)
* Metabolic pathways (map01100)
* Biosynthesis of secondary metabolites (map01110)
* Microbial metabolism in diverse environments (map01120)
* Biosynthesis of nucleotide sugars (map01250)
* ABC transporters (map02010)
* Phosphatidylinositol signaling system (map04070)

[Modules]
* Inositol phosphate metabolism, Ins(1,3,4,5)P4 => Ins(1,3,4)P3 => myo-inositol (M00131)
* UDP-GlcA biosynthesis, myo-inositol => GlcA => UDP-GlcA (M00994)

[Classification]
* Compounds with biological roles > Carbohydrates > Monosaccharides > Sugar alcohols

[Comment]
* Same as: D08079

[Cross-references]
* CAS: 87-89-8
* PubChem: 3437
* ChEBI: 17268
* KNApSAcK: C00001164
* PDB-CCD: INS[PDBj]
* J-GLOBAL: J4.282J
